Phytol
KEGG compound C01389

Properties
- Formula: C20H40O
- Exact mass: 296.3079
- Mol weight: 296.53

Reactions
- Chlorophyll a + H2O <=> Chlorophyllide + Phytol (R05618, EC 3.1.1.14)
- Chlorophyll b + H2O <=> Chlorophyllide b + Phytol (R09068, EC 3.1.1.14)
- CTP + Phytol <=> CDP + Phytyl phosphate (R10659, EC 2.7.1.182)
- Acyl-CoA + Phytol <=> Fatty acid phytyl ester + CoA (R13298, EC 2.3.1.314)

Classification
- Lipids > PR  Prenol lipids > PR01 Isoprenoids > PR0104 C20 isoprenoids (diterpenes) > PR010401 Acyclic diterpenoids
- Phytochemical compounds > Terpenoids > Diterpenoids (C20) > Linear diterpenes

Cross-references
- CAS: 7541-49-3 150-86-7
- PubChem: 4582
- ChEBI: 17327
- LIPIDMAPS: LMPR0104010002
- KNApSAcK: C00003467
- J-GLOBAL: J541.931J J6.120D
